An enzyme

Reaction
* ATP + D-ribose 5-phosphate = ADP + alpha-D-ribose 1,5-bisphosphate

Reactions in KEGG
* ATP + D-Ribose 5-phosphate <=> ADP + D-Ribose 1,5-bisphosphate (R01050)

Substrates
* ATP; D-ribose 5-phosphate

Products
* ADP; alpha-D-ribose 1,5-bisphosphate

This enzyme is phosphoribokinase.
EC 2.7.1.18
Class: Transferases > Transferring phosphorus-containing groups > Phosphotransferases with an alcohol group as acceptor
Systematic name: ATP:D-ribose-5-phosphate 1-phosphotransferase
Also called: phosphoribokinase (phosphorylating)

History
* EC 2.7.1.18 created 1961

References
* Krebs EG. Phosphorylase b kinase from rabbit muscle. Methods Enzymol 8:543-546 (1966)
* KALCKAR HM. The role of phosphoglycosyl compounds in the biosynthesis of nucleosides and nucleotides. Biochim Biophys Acta 12:250-64 (1953) PMID:13115434
